# 39S mitochondrial large ribosomal subunit
Type: complex
Organism: Homo sapiens
Identifier: SIGNOR-C285
Members: MRPL33, MRPL3, MRPL19, MRPL12, MRPL28, MRPL49, MRPL58, MRPL23, MRPL51, MRPL2, MRPL54, MRPL14, MRPL21, MRPL55, MRPL10, MRPL52, MRPL41, MRPL50, MRPL43, GADD45GIP1, MRPL30, MRPL24, MRPL38, MRPL53, MRPL48, MRPL34, MRPL57, MRPL45, MRPL32, MRPL20, MRPL13, MRPL9, MRPL4, MRPL1, MRPL37, MRPL18, MRPL46, MRPL44, MRPL47, MRPS30, MRPL40, MRPL17, MRPS18A, MRPL22, MRPL16, MRPL39, MRPL35, MRPL15, MRPL36, MRPL27, MRPL11, MRPL42

Curated causal relations that act on it:
rRNA_transcription (phenotype) up-regulates 39S mitochondrial large ribosomal subunit (complex) (indirect).
  Evidence (PMID 25838379): We have determined the structure of the intact mitoribosome to 3.5 angstrom resolution by means of single-particle electron cryogenic microscopy. It reveals 80 extensively interconnected proteins, 36 of which are specific to mitochondria, and three ribosomal RNA molecules.

GADD45GIP1 (Large ribosomal subunit protein mL64) is a component of 39S mitochondrial large ribosomal subunit (complex).
  Evidence (PMID 25838379; in vitro): We have determined the structure of the intact mitoribosome to 3.5 angstrom resolution by single-particle electron cryo-microscopy. It reveals 80 extensively interconnected proteins, 36 of which are specific to mitochondria, and three rRNA molecules

MRPL1 (Large ribosomal subunit protein uL1m) is a component of 39S mitochondrial large ribosomal subunit (complex).
  Evidence (PMID 25838379; in vitro): We have determined the structure of the intact mitoribosome to 3.5 angstrom resolution by single-particle electron cryo-microscopy. It reveals 80 extensively interconnected proteins, 36 of which are specific to mitochondria, and three rRNA molecules

MRPL10 (Large ribosomal subunit protein uL10m) is a component of 39S mitochondrial large ribosomal subunit (complex).
  Evidence (PMID 25838379; in vitro): We have determined the structure of the intact mitoribosome to 3.5 angstrom resolution by single-particle electron cryo-microscopy. It reveals 80 extensively interconnected proteins, 36 of which are specific to mitochondria, and three rRNA molecules

MRPL11 (Large ribosomal subunit protein uL11m) is a component of 39S mitochondrial large ribosomal subunit (complex).
  Evidence (PMID 25838379; in vitro): We have determined the structure of the intact mitoribosome to 3.5 angstrom resolution by single-particle electron cryo-microscopy. It reveals 80 extensively interconnected proteins, 36 of which are specific to mitochondria, and three rRNA molecules

MRPL12 (Large ribosomal subunit protein bL12m) is a component of 39S mitochondrial large ribosomal subunit (complex).
  Evidence (PMID 25838379; in vitro): We have determined the structure of the intact mitoribosome to 3.5 angstrom resolution by single-particle electron cryo-microscopy. It reveals 80 extensively interconnected proteins, 36 of which are specific to mitochondria, and three rRNA molecules

MRPL13 (Large ribosomal subunit protein uL13m) is a component of 39S mitochondrial large ribosomal subunit (complex).
  Evidence (PMID 25838379; in vitro): We have determined the structure of the intact mitoribosome to 3.5 angstrom resolution by single-particle electron cryo-microscopy. It reveals 80 extensively interconnected proteins, 36 of which are specific to mitochondria, and three rRNA molecules

MRPL14 (Large ribosomal subunit protein uL14m) is a component of 39S mitochondrial large ribosomal subunit (complex).
  Evidence (PMID 25838379; in vitro): We have determined the structure of the intact mitoribosome to 3.5 angstrom resolution by single-particle electron cryo-microscopy. It reveals 80 extensively interconnected proteins, 36 of which are specific to mitochondria, and three rRNA molecules

MRPL15 (Large ribosomal subunit protein uL15m) is a component of 39S mitochondrial large ribosomal subunit (complex).
  Evidence (PMID 25838379; in vitro): We have determined the structure of the intact mitoribosome to 3.5 angstrom resolution by single-particle electron cryo-microscopy. It reveals 80 extensively interconnected proteins, 36 of which are specific to mitochondria, and three rRNA molecules

MRPL16 (Large ribosomal subunit protein uL16m) is a component of 39S mitochondrial large ribosomal subunit (complex).
  Evidence (PMID 25838379; in vitro): We have determined the structure of the intact mitoribosome to 3.5 angstrom resolution by single-particle electron cryo-microscopy. It reveals 80 extensively interconnected proteins, 36 of which are specific to mitochondria, and three rRNA molecules

MRPL17 (Large ribosomal subunit protein bL17m) is a component of 39S mitochondrial large ribosomal subunit (complex).
  Evidence (PMID 25838379; in vitro): We have determined the structure of the intact mitoribosome to 3.5 angstrom resolution by single-particle electron cryo-microscopy. It reveals 80 extensively interconnected proteins, 36 of which are specific to mitochondria, and three rRNA molecules

MRPL18 (Large ribosomal subunit protein uL18m) is a component of 39S mitochondrial large ribosomal subunit (complex).
  Evidence (PMID 25838379; in vitro): We have determined the structure of the intact mitoribosome to 3.5 angstrom resolution by single-particle electron cryo-microscopy. It reveals 80 extensively interconnected proteins, 36 of which are specific to mitochondria, and three rRNA molecules

MRPL19 (Large ribosomal subunit protein bL19m) is a component of 39S mitochondrial large ribosomal subunit (complex).
  Evidence (PMID 25838379; in vitro): We have determined the structure of the intact mitoribosome to 3.5 angstrom resolution by single-particle electron cryo-microscopy. It reveals 80 extensively interconnected proteins, 36 of which are specific to mitochondria, and three rRNA molecules

MRPL2 (Large ribosomal subunit protein uL2m) is a component of 39S mitochondrial large ribosomal subunit (complex).
  Evidence (PMID 25838379; in vitro): We have determined the structure of the intact mitoribosome to 3.5 angstrom resolution by single-particle electron cryo-microscopy. It reveals 80 extensively interconnected proteins, 36 of which are specific to mitochondria, and three rRNA molecules

MRPL20 (Large ribosomal subunit protein bL20m) is a component of 39S mitochondrial large ribosomal subunit (complex).
  Evidence (PMID 25838379; in vitro): We have determined the structure of the intact mitoribosome to 3.5 angstrom resolution by single-particle electron cryo-microscopy. It reveals 80 extensively interconnected proteins, 36 of which are specific to mitochondria, and three rRNA molecules

MRPL21 (Large ribosomal subunit protein bL21m) is a component of 39S mitochondrial large ribosomal subunit (complex).
  Evidence (PMID 25838379; in vitro): We have determined the structure of the intact mitoribosome to 3.5 angstrom resolution by single-particle electron cryo-microscopy. It reveals 80 extensively interconnected proteins, 36 of which are specific to mitochondria, and three rRNA molecules

MRPL22 (Large ribosomal subunit protein uL22m) is a component of 39S mitochondrial large ribosomal subunit (complex).
  Evidence (PMID 25838379; in vitro): We have determined the structure of the intact mitoribosome to 3.5 angstrom resolution by single-particle electron cryo-microscopy. It reveals 80 extensively interconnected proteins, 36 of which are specific to mitochondria, and three rRNA molecules

MRPL23 (Large ribosomal subunit protein uL23m) is a component of 39S mitochondrial large ribosomal subunit (complex).
  Evidence (PMID 25838379; in vitro): We have determined the structure of the intact mitoribosome to 3.5 angstrom resolution by single-particle electron cryo-microscopy. It reveals 80 extensively interconnected proteins, 36 of which are specific to mitochondria, and three rRNA molecules

MRPL24 (Large ribosomal subunit protein uL24m) is a component of 39S mitochondrial large ribosomal subunit (complex).
  Evidence (PMID 25838379; in vitro): We have determined the structure of the intact mitoribosome to 3.5 angstrom resolution by single-particle electron cryo-microscopy. It reveals 80 extensively interconnected proteins, 36 of which are specific to mitochondria, and three rRNA molecules

MRPL27 (Large ribosomal subunit protein bL27m) is a component of 39S mitochondrial large ribosomal subunit (complex).
  Evidence (PMID 25838379; in vitro): We have determined the structure of the intact mitoribosome to 3.5 angstrom resolution by single-particle electron cryo-microscopy. It reveals 80 extensively interconnected proteins, 36 of which are specific to mitochondria, and three rRNA molecules

MRPL28 (Large ribosomal subunit protein bL28m) is a component of 39S mitochondrial large ribosomal subunit (complex).
  Evidence (PMID 25838379; in vitro): We have determined the structure of the intact mitoribosome to 3.5 angstrom resolution by single-particle electron cryo-microscopy. It reveals 80 extensively interconnected proteins, 36 of which are specific to mitochondria, and three rRNA molecules

MRPL3 (Large ribosomal subunit protein uL3m) is a component of 39S mitochondrial large ribosomal subunit (complex).
  Evidence (PMID 25838379; in vitro): We have determined the structure of the intact mitoribosome to 3.5 angstrom resolution by single-particle electron cryo-microscopy. It reveals 80 extensively interconnected proteins, 36 of which are specific to mitochondria, and three rRNA molecules

MRPL30 (Large ribosomal subunit protein uL30m) is a component of 39S mitochondrial large ribosomal subunit (complex).
  Evidence (PMID 25838379; in vitro): We have determined the structure of the intact mitoribosome to 3.5 angstrom resolution by single-particle electron cryo-microscopy. It reveals 80 extensively interconnected proteins, 36 of which are specific to mitochondria, and three rRNA molecules

MRPL32 (Large ribosomal subunit protein bL32m) is a component of 39S mitochondrial large ribosomal subunit (complex).
  Evidence (PMID 25838379; in vitro): We have determined the structure of the intact mitoribosome to 3.5 angstrom resolution by single-particle electron cryo-microscopy. It reveals 80 extensively interconnected proteins, 36 of which are specific to mitochondria, and three rRNA molecules

MRPL33 (Large ribosomal subunit protein bL33m) is a component of 39S mitochondrial large ribosomal subunit (complex).
  Evidence (PMID 25838379; in vitro): We have determined the structure of the intact mitoribosome to 3.5 angstrom resolution by single-particle electron cryo-microscopy. It reveals 80 extensively interconnected proteins, 36 of which are specific to mitochondria, and three rRNA molecules

MRPL34 (Large ribosomal subunit protein bL34m) is a component of 39S mitochondrial large ribosomal subunit (complex).
  Evidence (PMID 25838379; in vitro): We have determined the structure of the intact mitoribosome to 3.5 angstrom resolution by single-particle electron cryo-microscopy. It reveals 80 extensively interconnected proteins, 36 of which are specific to mitochondria, and three rRNA molecules

MRPL35 (Large ribosomal subunit protein bL35m) is a component of 39S mitochondrial large ribosomal subunit (complex).
  Evidence (PMID 25838379; in vitro): We have determined the structure of the intact mitoribosome to 3.5 angstrom resolution by single-particle electron cryo-microscopy. It reveals 80 extensively interconnected proteins, 36 of which are specific to mitochondria, and three rRNA molecules

MRPL36 (Large ribosomal subunit protein bL36m) is a component of 39S mitochondrial large ribosomal subunit (complex).
  Evidence (PMID 25838379; in vitro): We have determined the structure of the intact mitoribosome to 3.5 angstrom resolution by single-particle electron cryo-microscopy. It reveals 80 extensively interconnected proteins, 36 of which are specific to mitochondria, and three rRNA molecules

MRPL37 (Large ribosomal subunit protein mL37) is a component of 39S mitochondrial large ribosomal subunit (complex).
  Evidence (PMID 25838379; in vitro): We have determined the structure of the intact mitoribosome to 3.5 angstrom resolution by single-particle electron cryo-microscopy. It reveals 80 extensively interconnected proteins, 36 of which are specific to mitochondria, and three rRNA molecules

MRPL38 (Large ribosomal subunit protein mL38) is a component of 39S mitochondrial large ribosomal subunit (complex).
  Evidence (PMID 25838379; in vitro): We have determined the structure of the intact mitoribosome to 3.5 angstrom resolution by single-particle electron cryo-microscopy. It reveals 80 extensively interconnected proteins, 36 of which are specific to mitochondria, and three rRNA molecules

MRPL39 (Large ribosomal subunit protein mL39) is a component of 39S mitochondrial large ribosomal subunit (complex).
  Evidence (PMID 25838379; in vitro): We have determined the structure of the intact mitoribosome to 3.5 angstrom resolution by single-particle electron cryo-microscopy. It reveals 80 extensively interconnected proteins, 36 of which are specific to mitochondria, and three rRNA molecules

MRPL4 (Large ribosomal subunit protein uL4m) is a component of 39S mitochondrial large ribosomal subunit (complex).
  Evidence (PMID 25838379; in vitro): We have determined the structure of the intact mitoribosome to 3.5 angstrom resolution by single-particle electron cryo-microscopy. It reveals 80 extensively interconnected proteins, 36 of which are specific to mitochondria, and three rRNA molecules

MRPL40 (Large ribosomal subunit protein mL40) is a component of 39S mitochondrial large ribosomal subunit (complex).
  Evidence (PMID 25838379; in vitro): We have determined the structure of the intact mitoribosome to 3.5 angstrom resolution by single-particle electron cryo-microscopy. It reveals 80 extensively interconnected proteins, 36 of which are specific to mitochondria, and three rRNA molecules

MRPL41 (Large ribosomal subunit protein mL41) is a component of 39S mitochondrial large ribosomal subunit (complex).
  Evidence (PMID 25838379; in vitro): We have determined the structure of the intact mitoribosome to 3.5 angstrom resolution by single-particle electron cryo-microscopy. It reveals 80 extensively interconnected proteins, 36 of which are specific to mitochondria, and three rRNA molecules

MRPL42 (Large ribosomal subunit protein mL42) is a component of 39S mitochondrial large ribosomal subunit (complex).
  Evidence (PMID 25838379; in vitro): We have determined the structure of the intact mitoribosome to 3.5 angstrom resolution by single-particle electron cryo-microscopy. It reveals 80 extensively interconnected proteins, 36 of which are specific to mitochondria, and three rRNA molecules

MRPL43 (Large ribosomal subunit protein mL43) is a component of 39S mitochondrial large ribosomal subunit (complex).
  Evidence (PMID 25838379; in vitro): We have determined the structure of the intact mitoribosome to 3.5 angstrom resolution by single-particle electron cryo-microscopy. It reveals 80 extensively interconnected proteins, 36 of which are specific to mitochondria, and three rRNA molecules

MRPL44 (Large ribosomal subunit protein mL44) is a component of 39S mitochondrial large ribosomal subunit (complex).
  Evidence (PMID 25838379; in vitro): We have determined the structure of the intact mitoribosome to 3.5 angstrom resolution by single-particle electron cryo-microscopy. It reveals 80 extensively interconnected proteins, 36 of which are specific to mitochondria, and three rRNA molecules

MRPL45 (Large ribosomal subunit protein mL45) is a component of 39S mitochondrial large ribosomal subunit (complex).
  Evidence (PMID 25838379; in vitro): We have determined the structure of the intact mitoribosome to 3.5 angstrom resolution by single-particle electron cryo-microscopy. It reveals 80 extensively interconnected proteins, 36 of which are specific to mitochondria, and three rRNA molecules

MRPL46 (Large ribosomal subunit protein mL46) is a component of 39S mitochondrial large ribosomal subunit (complex).
  Evidence (PMID 25838379; in vitro): We have determined the structure of the intact mitoribosome to 3.5 angstrom resolution by single-particle electron cryo-microscopy. It reveals 80 extensively interconnected proteins, 36 of which are specific to mitochondria, and three rRNA molecules

MRPL47 (Large ribosomal subunit protein uL29m) is a component of 39S mitochondrial large ribosomal subunit (complex).
  Evidence (PMID 25838379; in vitro): We have determined the structure of the intact mitoribosome to 3.5 angstrom resolution by single-particle electron cryo-microscopy. It reveals 80 extensively interconnected proteins, 36 of which are specific to mitochondria, and three rRNA molecules

MRPL48 (Large ribosomal subunit protein mL48) is a component of 39S mitochondrial large ribosomal subunit (complex).
  Evidence (PMID 25838379; in vitro): We have determined the structure of the intact mitoribosome to 3.5 angstrom resolution by single-particle electron cryo-microscopy. It reveals 80 extensively interconnected proteins, 36 of which are specific to mitochondria, and three rRNA molecules

MRPL49 (Large ribosomal subunit protein mL49) is a component of 39S mitochondrial large ribosomal subunit (complex).
  Evidence (PMID 25838379; in vitro): We have determined the structure of the intact mitoribosome to 3.5 angstrom resolution by single-particle electron cryo-microscopy. It reveals 80 extensively interconnected proteins, 36 of which are specific to mitochondria, and three rRNA molecules

MRPL50 (Large ribosomal subunit protein mL50) is a component of 39S mitochondrial large ribosomal subunit (complex).
  Evidence (PMID 25838379; in vitro): We have determined the structure of the intact mitoribosome to 3.5 angstrom resolution by single-particle electron cryo-microscopy. It reveals 80 extensively interconnected proteins, 36 of which are specific to mitochondria, and three rRNA molecules

MRPL51 (Large ribosomal subunit protein mL51) is a component of 39S mitochondrial large ribosomal subunit (complex).
  Evidence (PMID 25838379; in vitro): We have determined the structure of the intact mitoribosome to 3.5 angstrom resolution by single-particle electron cryo-microscopy. It reveals 80 extensively interconnected proteins, 36 of which are specific to mitochondria, and three rRNA molecules

MRPL52 (Large ribosomal subunit protein mL52) is a component of 39S mitochondrial large ribosomal subunit (complex).
  Evidence (PMID 25838379; in vitro): We have determined the structure of the intact mitoribosome to 3.5 angstrom resolution by single-particle electron cryo-microscopy. It reveals 80 extensively interconnected proteins, 36 of which are specific to mitochondria, and three rRNA molecules

MRPL53 (Large ribosomal subunit protein mL53) is a component of 39S mitochondrial large ribosomal subunit (complex).
  Evidence (PMID 25838379; in vitro): We have determined the structure of the intact mitoribosome to 3.5 angstrom resolution by single-particle electron cryo-microscopy. It reveals 80 extensively interconnected proteins, 36 of which are specific to mitochondria, and three rRNA molecules

MRPL54 (Large ribosomal subunit protein mL54) is a component of 39S mitochondrial large ribosomal subunit (complex).
  Evidence (PMID 25838379; in vitro): We have determined the structure of the intact mitoribosome to 3.5 angstrom resolution by single-particle electron cryo-microscopy. It reveals 80 extensively interconnected proteins, 36 of which are specific to mitochondria, and three rRNA molecules

MRPL55 (Large ribosomal subunit protein mL55) is a component of 39S mitochondrial large ribosomal subunit (complex).
  Evidence (PMID 25838379; in vitro): We have determined the structure of the intact mitoribosome to 3.5 angstrom resolution by single-particle electron cryo-microscopy. It reveals 80 extensively interconnected proteins, 36 of which are specific to mitochondria, and three rRNA molecules

MRPL57 (Large ribosomal subunit protein mL63) is a component of 39S mitochondrial large ribosomal subunit (complex).
  Evidence (PMID 25838379; in vitro): We have determined the structure of the intact mitoribosome to 3.5 angstrom resolution by single-particle electron cryo-microscopy. It reveals 80 extensively interconnected proteins, 36 of which are specific to mitochondria, and three rRNA molecules

MRPL58 (Large ribosomal subunit protein mL62) is a component of 39S mitochondrial large ribosomal subunit (complex).
  Evidence (PMID 25838379; in vitro): We have determined the structure of the intact mitoribosome to 3.5 angstrom resolution by single-particle electron cryo-microscopy. It reveals 80 extensively interconnected proteins, 36 of which are specific to mitochondria, and three rRNA molecules

MRPL9 (Large ribosomal subunit protein bL9m) is a component of 39S mitochondrial large ribosomal subunit (complex).
  Evidence (PMID 25838379; in vitro): We have determined the structure of the intact mitoribosome to 3.5 angstrom resolution by single-particle electron cryo-microscopy. It reveals 80 extensively interconnected proteins, 36 of which are specific to mitochondria, and three rRNA molecules

MRPS18A (Large ribosomal subunit protein mL66) is a component of 39S mitochondrial large ribosomal subunit (complex).
  Evidence (PMID 25838379; in vitro): We have determined the structure of the intact mitoribosome to 3.5 angstrom resolution by single-particle electron cryo-microscopy. It reveals 80 extensively interconnected proteins, 36 of which are specific to mitochondria, and three rRNA molecules

MRPS30 (Large ribosomal subunit protein mL65) is a component of 39S mitochondrial large ribosomal subunit (complex).
  Evidence (PMID 25838379; in vitro): We have determined the structure of the intact mitoribosome to 3.5 angstrom resolution by single-particle electron cryo-microscopy. It reveals 80 extensively interconnected proteins, 36 of which are specific to mitochondria, and three rRNA molecules